MNXR110413: reaction in the MetaNetX namespace

Reaction: acetyl-CoA (MNXM1104266) + 7 malonyl-CoA (MNXM1106093) + Acyl-carrier protein (MNXM740694) = 7 CO2 (MNXM13) + 3,5,7,9,11,13,15-Heptaoxo-hexadecanoyl-[acp] (MNXM26921) + 7 CoA (MNXM727276)
Not balanced or not checked.
Compounds:
- acetyl-CoA (MNXM1104266; chebi:57288), C23H34N7O17P3S, charge -4, SMILES CC(=O)SCCNC(=O)CCNC(=O)[C@H](O)C(C)(C)COP(=O)([O-])OP(=O)([O-])OC[C@H]1O[C@@H](N2C=NC3=C2N=CN=C3N)[C@H](O)[C@@H]1OP(=O)([O-])[O-]
- malonyl-CoA (MNXM1106093; chebi:57384), C24H33N7O19P3S, charge -5, SMILES CC(C)(COP(=O)([O-])OP(=O)([O-])OC[C@H]1O[C@@H](N2C=NC3=C2N=CN=C3N)[C@H](O)[C@@H]1OP(=O)([O-])[O-])[C@@H](O)C(=O)NCCC(=O)NCCSC(=O)CC(=O)[O-]
- Acyl-carrier protein (MNXM740694; keggC:C00229), H4S*, charge 0, SMILES [H]S[*]([H])([H])[H]
- CO2 (MNXM13; chebi:16526), CO2, charge 0, SMILES O=C=O
- 3,5,7,9,11,13,15-Heptaoxo-hexadecanoyl-[acp] (MNXM26921; chebi:31101), C16H17O8S*, charge 0, SMILES [*]SC(=O)CC(=O)CC(=O)CC(=O)CC(=O)CC(=O)CC(=O)CC(C)=O
- CoA (MNXM727276; chebi:57287), C21H32N7O16P3S, charge -4, SMILES CC(C)(COP(=O)([O-])OP(=O)([O-])OC[C@H]1O[C@@H](N2C=NC3=C2N=CN=C3N)[C@H](O)[C@@H]1OP(=O)([O-])[O-])[C@@H](O)C(=O)NCCC(=O)NCCS
EC numbers: 2.3.1.-

The same reaction in each source database:
- KEGG R06635: Acetyl-CoA + 7 Malonyl-CoA + Acyl-carrier protein <=> 3,5,7,9,11,13,15-Heptaoxo-hexadecanoyl-[acp] + 7 CO2 + 7 CoA
